EC 1.3.1.75: 3,8-divinyl protochlorophyllide a 8-vinyl-reductase (NADPH)

Other names: [4-vinyl]chlorophyllide a reductase; 4VCR; divinyl chlorophyllide a 8-vinyl-reductase; plant-type divinyl chlorophyllide a 8-vinyl-reductase
Class: Oxidoreductases (EC 1.-.-.-) > Acting on the CH-CH group of donors (EC 1.3.-.-) > With NAD(+) or NADP(+) as acceptor (EC 1.3.1.-)
Reaction catalysed:
- protochlorophyllide a + NADP(+) = 3,8-divinyl protochlorophyllide a + NADPH + H(+)
Rhea reactions: chlorophyllide a + NADP(+) = 3,8-divinyl chlorophyllide a + NADPH + H(+) (RHEA:14449); protochlorophyllide a + NADP(+) = 3,8-divinyl protochlorophyllide a + NADPH + H(+) (RHEA:48884)
Comments:
- The enzyme, found in higher plants, green algae, and some phototrophic bacteria, is involved in the production of monovinyl versions of (bacterio)chlorophyll pigments from their divinyl precursors.
- It can also act on 3,8-divinyl chlorophyllide a. cf. EC 1.3.7.13.
Pathways recorded on its proteins:
- Porphyrin-containing compound metabolism; chlorophyll biosynthesis (5)

Swiss-Prot proteins (5 in 5 organisms):
- Arabidopsis thaliana (Mouse-ear cress): DVR (Q1H537)
- Cucumis sativus (Cucumber): DVR (J9RYI6)
- Oryza sativa subsp. indica (Rice): DVR (D5L1S4)
- Oryza sativa subsp. japonica (Rice): DVR (Q10LH0)
- Zea mays (Maize): DVR (B6SZW0)
